Pathway: N-acetylneuraminate degradation
Organism: Bacillus anthracis (strain CDC 684 / NRRL 3495)

Class: Amino-sugar metabolism

Sub-pathway: D-fructose 6-phosphate from N-acetylneuraminate
Step 5 of 5: Glucosamine-6-phosphate deaminase, gene nagB (BAMEG_4314), UniProt C3LIR9, EC 3.5.99.6
  alpha-D-glucosamine 6-phosphate + H2O = beta-D-fructose 6-phosphate + NH4(+) [RHEA:12172]
  Evidence for the pathway: by sequence model
